RHEA:61112: (2R,3R)-dihydrokaempferol + reduced [NADPH--hemoprotein reductase] + O2 = (2R,3R)-dihydroquercetin + oxidized [NADPH--hemoprotein reductase] + H2O + H(+)

Left side:
- (2R,3R)-dihydrokaempferol [(+)-dihydrokaempferol]: CHEBI:15401; formula C15H12O6, charge 0; SMILES O=C1c2c(O)cc(O)cc2O[C@H](c2ccc(O)cc2)[C@H]1O
- reduced [NADPH--hemoprotein reductase]: GENERIC:11964; reactive part FMNH2 (CHEBI:57618)
- O2 [dioxygen]: CHEBI:15379; formula O2, charge 0; SMILES O=O
Right side:
- (2R,3R)-dihydroquercetin [(+)-taxifolin]: CHEBI:17948; formula C15H12O7, charge 0; SMILES O=C1c2c(O)cc(O)cc2O[C@H](c2ccc(O)c(O)c2)[C@H]1O
- oxidized [NADPH--hemoprotein reductase]: GENERIC:11965; reactive part FMN (CHEBI:58210)
- H2O [water]: CHEBI:15377; formula H2O, charge 0; SMILES O
- H(+) [hydron]: CHEBI:15378; formula H, charge 1; SMILES [H+]
Reaction SMILES (left to right): O=C1C2=C(O)C=C(O)C=C2O[C@H](C2=CC=C(O)C=C2)[C@H]1O.CC1=C(C)C=C2C(=C1)NC1=C(NC(=O)NC1=O)N2C[C@H](O)[C@H](O)[C@H](O)COP(=O)([O-])[O-].O=O>>O=C1C2=C(/C=C(O)\C=C/2O)O[C@H](C2=CC=C(O)C(O)=C2)[C@H]1O.CC1=C(C)C=C2C(=C1)/N=C1/C(=O)[N-]C(=O)N=C1N2C[C@H](O)[C@H](O)[C@H](O)COP(=O)([O-])[O-].[H]O[H].[H+]
Status: approved, chemically balanced.
Gene Ontology function: GO:0016711 flavonoid 3'-monooxygenase activity
Cross-references: MetaCyc RXN-525; KEGG R03124
Comment: RHEA:61112 part of RHEA:61108
Specific form of: a 3',5'-unsubstituted flavanone + reduced [NADPH--hemoprotein reductase] + O2 = a 3'-hydroxy,5'-unsubstituted flavanone + oxidized [NADPH--hemoprotein reductase] + H2O + H(+) (RHEA:10592); a 3'-unsubstituted flavone + reduced [NADPH--hemoprotein reductase] + O2 = a 3'-hydroxyflavone + oxidized [NADPH--hemoprotein reductase] + H2O + H(+) (RHEA:16337)

Enzymes curated in Swiss-Prot (9 proteins, 6 organisms):
- Crocosmia x crocosmiiflora (Montbretia) (Crocosmia aurea x Crocosmia pottsii): CYP75B138, Flavonoid 3',5'-hydroxylase CYP75B138 (A0A4D6Q414; physiological direction left-to-right; experimental; PMID:31004005); CYP75B137, Flavonoid 3'-monooxygenase CYP75B137 (A0A4D6Q415; physiological direction left-to-right; experimental; PMID:31004005)
- Petunia hybrida (Petunia): CYP75A1, Flavonoid 3',5'-hydroxylase 1 (P48418; physiological direction left-to-right; experimental; PMID:10476065); CYP75A3, Flavonoid 3',5'-hydroxylase 2 (P48419; physiological direction left-to-right; by similarity)
- Campanula medium (Canterbury bells): CYP75A6, Flavonoid 3',5'-hydroxylase (O04773; physiological direction left-to-right; by similarity)
- Eustoma russellianum (Showy prairie gentian) (Eustoma grandiflorum): CYP75A7, Flavonoid 3',5'-hydroxylase (O04790; physiological direction left-to-right; curator inference; PMID:10567704); CYP75A5, Flavonoid 3',5'-hydroxylase (Q96418; physiological direction left-to-right; by similarity)
- Gentiana triflora (Clustered gentian): CYP75A4, Flavonoid 3',5'-hydroxylase (Q96581; physiological direction left-to-right; by similarity)
- Solanum melongena (Eggplant) (Aubergine): CYP75A2, Flavonoid 3',5'-hydroxylase (P37120; physiological direction left-to-right; by similarity)

Literature: PMID:31004005
